EC 3.1.4.17: 3',5'-cyclic-nucleotide phosphodiesterase (BRENDA) (part 2 of 5)

Hetman, J.M.; Robas, N.; Baxendale, R.; Fidock, M.; Phillips, S.C.; Soderling, S.H.; Beavo, J.A. Cloning and characterization of two splice variants of human phosphodiesterase 11A (2000), Proc. Natl. Acad. Sci. USA, 97, 12891-12895.
Organisms: Homo sapiens
Protein: PDE11A (Q9HCR9) (PDE11A (Q9HCR9): isozyme PDE11A2; PDE11A (Q9HCR9): isozyme PDE11A3)
Substrates and products: cAMP + H2O -> AMP; cGMP + H2O -> GMP
Inhibitors (-): dipyridamole (50% inhibition at 0.00082 mM; 50% inhibition at 0.0018 mM); zaprinast (50% inhibition at 0.005 mM; 50% inhibition at 0.028 mM)
KM: 0.0033 mM for cAMP (pH 7.5); 0.0037 mM for cGMP (pH 7.5); 0.0042 mM for cGMP (pH 7.5); 0.0057 mM for cAMP (pH 7.5)
Subunits: x * 65800, deduced from gene sequence; x * 78100, deduced from gene sequence
Molecular weight: 65800 Da (x * 65800, deduced from gene sequence); 78100 Da (x * 78100, deduced from gene sequence)

Richter, W. 3',5'-Cyclic nucleotide phosphodiesterases class III: members, structure, and catalytic mechanism (2002), Proteins Struct. Funct. Genet., 46, 278-286.
Organisms: Escherichia coli
Protein: yqiA (P0A8Z7) (computational analysis)
Reaction and mechanism: nucleoside 3',5'-cyclic phosphate + H2O = nucleoside 5'-phosphate (mechanism)
Metals and ions: Fe3+ (required); requires a divalent metal ion
Activators (+): dithiothreitol (or other reductant, required)

Lim, S.T.; Thannimali, T.; Ong, K.K. Purification and characterization of cyclic 3'5'-nucleotide phosphodiesterase D3 from Sinorhizobium fredii MAR-1 (2000), World J. Microbiol. Biotechnol., 16, 19-22.
Organisms: Sinorhizobium fredii, Sinorhizobium fredii MAR-1
Protein: MAR-1 [Sinorhizobium fredii, Sinorhizobium fredii MAR-1]
Substrates and products: cAMP + H2O -> AMP [Sinorhizobium fredii, Sinorhizobium fredii MAR-1]; cGMP + H2O -> GMP [Sinorhizobium fredii, Sinorhizobium fredii MAR-1]
Metals and ions: no metal ion requirement [Sinorhizobium fredii]
Inhibitors (-): adenine (at 2.5 mM, strong) [Sinorhizobium fredii]; adenosine (at 2.5 mM, strong) [Sinorhizobium fredii]; ADP (at 2.5 mM, strong) [Sinorhizobium fredii]; Al3+ (at 2.5 mM) [Sinorhizobium fredii]; AMP (at 2.5 mM, strong) [Sinorhizobium fredii]; ATP (at 2.5 mM, strong) [Sinorhizobium fredii]; Fe2+ (at 2.5 mM) [Sinorhizobium fredii]; Fe3+ (at 2.5 mM) [Sinorhizobium fredii]; not inhibitory: EDTA up to 2.5 mM [Sinorhizobium fredii]; Pb2+ (at 2.5 mM) [Sinorhizobium fredii]; Zn2+ (at 2.5 mM) [Sinorhizobium fredii]
KM: 0.00023 mM for cAMP (pH 7.5, 30°C) [Sinorhizobium fredii]
Subunits: dimer (2 * 21000, SDS-PAGE) [Sinorhizobium fredii]
Molecular weight: 21000 Da (2 * 21000, SDS-PAGE) [Sinorhizobium fredii]; 44500 Da (gel filtration) [Sinorhizobium fredii]
pH optimum: 6 [Sinorhizobium fredii]
Temperature optimum: 50 °C [Sinorhizobium fredii]

Dolci, S.; Belmonte, A.; Santone, R.; Giorgi, M.; Pellegrini, M.; Carosa, E.; Piccione, E.; Lenzi, A.; Jannini, E.A. Subcellular localization and regulation of type-1C and type-5 phosphodiesterases (2006), Biochem. Biophys. Res. Commun., 341, 837-846.
Organisms: Homo sapiens
Source tissue: myometrium myometrial cell, level of isoform PDE1C decreases in all conditions that inhibit proliferation
Organism: isoform PDE1C

Day, J.P.; Dow, J.A.T.; Houslay, M.D.; Davies, S.A. Cyclic nucleotide phosphodiesterases in Drosophila melanogaster (2005), Biochem. J., 388, 333-342.
Organisms: Drosophila melanogaster
Substrates and products: 3',5'-cAMP + H2O -> 5'-AMP (specific for 3',5'-cGMP and 3',5'-cAMP, PDE1); 3',5'-cAMP + H2O -> 5'-AMP (specific for 3',5'-cGMP and 3',5'-cAMP, PDE11); 3',5'-cGMP + H2O -> 5'-GMP (specific for 3',5'-cGMP and 3',5'-cAMP, PDE1); 3',5'-cGMP + H2O -> 5'-GMP (specific for 3',5'-cGMP and 3',5'-cAMP, PDE11)
Inhibitors (-): sildenafil (IC50: IC50: 0.00012 mM, PDE11; IC50: IC50: 0.0013 mM, PDE1); zaprinast (IC50: 0.0016 mM, PDE11; IC50: 0.071 mM, PDE1)
IC50: 0.00012 mM for sildenafil (IC50: 0.00012 mM, PDE11); 0.0013 mM for sildenafil (IC50: 0.0013 mM, PDE1); 0.0016 mM for zaprinast (IC50: 0.0016 mM, PDE11); 0.071 mM for zaprinast (IC50: 0.071 mM, PDE1)
KM: 0.006 mM for 3',5'-cGMP (PDE11); 0.0153 mM for 3',5'-cGMP (PDE1); 0.0185 mM for 3',5'-cAMP (PDE11); 0.0205 mM for 3',5'-cAMP (PDE1)
Cloning: expression in Drosophila S2 cells, PDE1; expression in Drosophila S2 cells, PDE11
Names used: dual-specificity PDE; PDE1; PDE11

Ko, W.C.; Shih, C.M.; Lai, Y.H.; Chen, J.H.; Huang, H.L. Inhibitory effects of flavonoids on phosphodiesterase isozymes from guinea pig and their structure-activity relationships (2004), Biochem. Pharmacol., 68, 2087-2094.
Organisms: Cavia porcellus
Inhibitors (-): apigenin (IC50: 0.0105 mM, PDB3; IC50: 0.0167 mM, PDB2; IC50: 0.0254 mM, PDB1); Biochanin A (IC50: 0.0279 mM, PDE2; IC50: 0.0291 mM, PDE1); daidzein (IC50: 0.0286 mM, PDE3); diosmetin (IC50: 0.0048 mM, PDB2; IC50: 0.0144 mM, PDB1); eriodictyol (IC50: 0.0525 mM, PDB3); genistein (IC50: 0.0017 mM, PDB2; IC50: 0.0129 mM, PDB3; IC50: 0.0168 mM, PDB1); luteolin (IC50: 0.0101 mM, PDB3; IC50: 0.0133 mM, PDB2; IC50: 0.0215 mM, PDB1); luteolin-7-glucoside (IC50: 0.0351 mM, PDB2); myricetin (IC50: 0.0124 mM, PDB3; IC50: 0.0128 mM, PDB2; IC50: 0.0249 mM, PDB1); quercetin (IC50: 0.0056 mM, PDB3; IC50: 0.0179 mM, PDB2; IC50: 0.0278 mM, PDB1)
IC50: 0.0017 mM for genistein (IC50: 0.0017 mM, PDB2); 0.0048 mM for diosmetin (IC50: 0.0048 mM, PDB2); 0.0056 mM for quercetin (IC50: 0.0056 mM, PDB3); 0.0101 mM for luteolin (IC50: 0.0101 mM, PDB3); 0.0105 mM for apigenin (IC50: 0.0105 mM, PDB3); 0.0124 mM for myricetin (IC50: 0.0124 mM, PDB3); 0.0128 mM for myricetin (IC50: 0.0128 mM, PDB2); 0.0129 mM for genistein (IC50: 0.0129 mM, PDB3); 0.0133 mM for luteolin (IC50: 0.0133 mM, PDB2); 0.0144 mM for diosmetin (IC50: 0.0144 mM, PDB1); 0.0167 mM for apigenin (IC50: 0.0167 mM, PDB2); 0.0168 mM for genistein (IC50: 0.0168 mM, PDB1); 0.0179 mM for quercetin (IC50: 0.0179 mM, PDB2); 0.0215 mM for luteolin (IC50: 0.0215 mM, PDB1); 0.0249 mM for myricetin (IC50: 0.0249 mM, PDB1); 0.0254 mM for apigenin (IC50: 0.0254 mM, PDB1); 0.0278 mM for quercetin (IC50: 0.0278 mM, PDB1); 0.0279 mM for Biochanin A (IC50: 0.0279 mM, PDE2); 0.0286 mM for daidzein (IC50: 0.0286 mM, PDE3); 0.0291 mM for Biochanin A (IC50: 0.0291 mM, PDE1); 0.0351 mM for luteolin-7-glucoside (IC50: 0.0351 mM, PDB2); 0.0525 mM for eriodictyol (IC50: 0.0525 mM, PDB3)
Names used: PDB1; PDB2; PDB3

Guerra de Gonzalez, L.; Gonzalez de Alfonzo, R.; Lippo de Becemberg, I.; Alfonzo, M.J. Cyclic nucleotide-dependent phosphodiesterases (PDEI) inhibition by muscarinic antagonists in bovine tracheal smooth muscle (2004), Biochem. Pharmacol., 68, 651-658.
Organisms: Bos taurus
Natural substrates and products: muscarinic antagonists acting possibly as inverse agonists on M2/M3 muscarinic acetylcholine receptors anchored to sarcolemma membranes can initiate a new signal transducing cascade leading to inhibition of PDEI, which produces a simultaneous rise in both cAMP and cGMP intracellular levels in tracheal smooth muscle
Source tissue: tracheal smooth muscle
Names used: PDEI

Shenoy, A.R.; Sreenath, N.; Podobnik, M.; Kovacevic, M.; Visweswariah, S.S. The Rv0805 gene from Mycobacterium tuberculosis encodes a 3',5'-cyclic nucleotide phosphodiesterase: biochemical and mutational analysis (2005), Biochemistry, 44, 15695-15704.
Organisms: Mycobacterium tuberculosis
Protein: product of Rv0805 gene
Natural substrates and products: Rv0805 protein could have an important role to play in regulating cAMP levels in Mycobacterium tuberculosis
Substrates and products: 3',5'-cAMP + H2O -> 5'-AMP; 3',5'-cGMP + H2O -> 5'-GMP
Metals and ions: Mn2+ (Km value and Hill constant for wild-type 0.021 mM and 1, respectively, for mutant D21A 0.021 mM and 4.1, respectively, for mutant H23A 0.053 mM and 1, respectively, for mutant D66A, 0.072 and 6.4, respectively, for mutant H169A 0.022 and 1.7, respectively, for mutant H207A, 0.062 and 3.1, respectively)
Inhibitors (-): EDTA (complete loss of activity for mutants H23A, H169A, H207A)
KM: 0.15 mM for 3',5'-cAMP
Variants: D21A (specific activity for cAMP hydrolysis is nearly identical to wild-type value); D21A (90% loss of catalytic activity); D66A (specific activity for cAMP hydrolysis is 4fold lower than wild-type value); D66A (75% of wild-type activity, sigmoidal kinetics with respect to Mn2+); H169A (60% of wild-type activity); H169A (specific activity for cAMP hydrolysis is nearly identical to wild-type value); H207A (30% of wild-type activity); H207A (specific activity for cAMP hydrolysis is 2.4 fold lower than wild-type value); H23A (60% of wild-type activity); H23A (specific activity for cAMP hydrolysis is 1.4fold higher than wild-type value); overexpression in Escherichia coli and in Mycobacterium leprae results in reduced intracellular cAMP levels; N97A (almost complete loss of activity); N97A (specific activity for cAMP hydrolysis is nearly identical to wild-type value)
Crystal structure: homology modeling of enzyme, based on kidny bean PAP and Mre nuclease
Cloning: expression in Escherichia coli and in Mycobacterium leprae; overexpression in Mycobacterium smegmatis and Escherichia coli
Names used: Rv0805 protein

Iffland, A.; Kohls, D.; Low, S.; Luan, J.; Zhang, Y.; Kothe, M.; Cao, Q.; Kamath, A.V.; Ding, Y.H.; Ellenberger, T. Structural determinants for inhibitor specificity and selectivity in PDE2A using the wheat germ in vitro translation system (2005), Biochemistry, 44, 8312-8325.
Organisms: Homo sapiens
Substrates and products: 3',5'-cAMP + H2O -> 5'-AMP; 3',5'-cGMP + H2O -> 5'-GMP
Inhibitors (-): erythro-9-(2-hydroxy-3-nonyl)adenine (IC50: 0.00061 mM for wild-type enzyme); rolipram (IC50: 0.15 mM for wild-type enzyme)
IC50: 0.00061 mM for erythro-9-(2-hydroxy-3-nonyl)adenine (IC50: 0.00061 mM for wild-type enzyme); 0.15 mM for rolipram (IC50: 0.15 mM for wild-type enzyme)
KM: 0.032 mM for 3',5'-cAMP (catalytic domain of PDE2A (PDE2A residues 578-919), enzyme expressed in Escherichia coli); 0.034 mM for 3',5'-cGMP (catalytic domain of PDE2A (PDE2A residues 578-919), enzyme expressed in Escherichia coli)
kcat: 0.3 s-1 for 3',5'-cAMP (catalytic domain of PDE2A (PDE2A residues 578-919), enzyme expressed in Escherichia coli); 4.2 s-1 for 3',5'-cGMP (catalytic domain of PDE2A (PDE2A residues 578-919), enzyme expressed in Escherichia coli)
Variants: D811A (activity towards 3',5'-cGMP is similar to wild-type activity, activity towards 3',5'-cAMP is less than 50% of wild-type activity. Increase in IC50-value for erythro-9-(2-hydroxy-3-nonyl)adenine, decrease in IC50-value for rolipram); D811A/Q812I (activity towards 3',5'-cGMP and 3',5'-cAMP is less than 50% of wild-type activity. Slight increase in IC50-value for erythro-9-(2-hydroxy-3-nonyl)adenine, decrease in IC50-value for rolipram); I826V (activity towards 3',5'-cGMP is less than 20% of wild-type activity, activity with 3',5'-cAMP is less than 10% of wild-type activity. Increase in IC50-value for erythro-9-(2-hydroxy-3-nonyl)adenine and rolipram); L858M (activity towards 3',5'-cGMP is less than 50% of wild-type activity, activity with 3',5'-cAMP is less than 20% of wild-type activity. Slight increase in IC50-value for erythro-9-(2-hydroxy-3-nonyl)adenine, decrease in IC50-value for rolipram); L858S (activity towards 3',5'-cGMP is less than 20% of wild-type activity, activity with 3',5'-cAMP is less than 10% of wild-type activity); L907A (activity towards 3',5'-cGMP is less than 10% of wild-type activity, activity with 3',5'-cAMP is less than 20% of wild-type activity); M847L (activity towards 3',5'-cGMP is less than10% of wild-type activity, activity with 3',5'-cAMP is less than 20% of wild-type activity); Q812I (activity towards 3',5'-cGMP is less than 50% of wild-type activity, activity towards 3',5'-cAMP is similar to wild-type activity. Slight increase in IC50-value for erythro-9-(2-hydroxy-3-nonyl)adenine, decrease in IC50-value for rolipram); Q812P (activity towards 3',5'-cAMP and 3',5'-cGMP is less than 10% of wild-type activity); Q812P/T819Y (activity towards 3',5'-cGMP is less than 20% of wild-type activity, activity with 3',5'-cAMP is less than 20% of wild-type activity); T819Y (activity towards 3',5'-cAMP and 3',5'-cGMP is less than 10% of wild-type activity. Increase in IC50-value for erythro-9-(2-hydroxy-3-nonyl)adenine and rolipram); Y827A (activity towards 3',5'-cGMP is less than 10% of wild-type activity, activity with 3',5'-cAMP is less than 20% of wild-type activity); Y827F (activity towards 3',5'-cGMP is less than 50% of wild-type activity, activity with 3',5'-cAMP is less than 10% of wild-type activity. Increase in IC50-value for erythro-9-(2-hydroxy-3-nonyl)adenine and rolipram); Y827F/L907A (activity towards 3',5'-cGMP is less than 20% of wild-type activity, activity with 3',5'-cAMP is less than 10% of wild-type activity); Y827M (activity towards 3',5'-cAMP and 3',5'-cGMP is less than 10% of wild-type activity); Y827V (activity towards 3',5'-cAMP and 3',5'-cGMP is less than 10% of wild-type activity)
Crystal structure: vapor diffusion method, crystal structure of the catalytic domain of PDE2A (PDE2A residues 578-919) determined at 1.7 A resolution
Cloning: expression in insect cells or in Escherichia coli
Names used: PDE2A

Vasta, V.; Sonnenburg, W.K.; Yan, C.; Soderling, S.H.; Shimizu-Albergine, M.; Beavo, J.A. Identification of a new variant of PDE1A calmodulin-stimulated cyclic nucleotide phosphodiesterase expressed in mouse sperm (2005), Biol. Reprod., 73, 598-609.
Organisms: Mus musculus
Protein: Pde1a (Q61481)
Natural substrates and products: PDE1A_v7 is the major form of cyclic nucleotide phosphodiesterase 1A expressed in mature sperm and is therefore likely to play an important role in cyclic nucleotide regulation of mature sperm function
Source tissue: sperm (PDE1A_v7 is the major form of cyclic nucleotide phosphodiesterase 1A expressed in mature sperm)
Names used: PDE1A_v7

Sairenji, N.; Satoh, K.; Sugiya, H. Ca(2+)/calmodulin-dependent cyclic nucleotide phosphodiesterase in cGMP metabolism in rabbit parotid acinar cells (2006), Biomed. Res., 27, 37-44.
Organisms: Oryctolagus cuniculus
Natural substrates and products: PDE1A is involved in cGMP breakdown in parotid acinar cells of Oryctolagus cuniculus
Substrates and products: 3',5'-cAMP + H2O -> 5'-AMP; 3',5'-cGMP + H2O -> 5'-GMP
Metals and ions: Ca2+ (Ca2+/calmodulin-dependent enzyme)
Inhibitors (-): 8-methoxymethyl-3-isobutyl-1-methylxanthine
Source tissue: parotid acinar cell
Names used: Ca2+/calmodulin-dependent cyclic nucleotide phosphodiesterase; PDE1A

D'Angelo, A.; Garzia, L.; Andre, A.; Carotenuto, P.; Aglio, V.; Guardiola, O.; Arrigoni, G.; Cossu, A.; Palmieri, G.; Aravind, L.; Zollo, M. Prune cAMP phosphodiesterase binds nm23-H1 and promotes cancer metastasis (2004), Cancer Cell, 5, 137-149.
Organisms: Homo sapiens
Natural substrates and products: h-prune activity is suppressed by dipyridamole and enhanced by the interaction with nm23-H1. Activity is involved in promoting cancer metastasis
Substrates and products: 3',5'-cAMP + H2O -> 5'-AMP; 3',5'-cGMP + H2O -> 5'-GMP
Inhibitors (-): 3-isobutyl-1-methyl-1H-purine-2,6(3H,7H)-dione (IC50: 0.0402 mM); dipyridamole (IC50: 0.00078 mM); vinpocetine (IC50: 0.0223)
IC50: 0.00078 mM for dipyridamole (IC50: 0.00078 mM); 0.0223 mM for vinpocetine (IC50: 0.0223 mM); 0.0402 mM for 3-isobutyl-1-methyl-1H-purine-2,6(3H,7H)-dione (IC50: 0.0402 mM)
KM: 0.0009 mM for 3',5'-cAMP; 0.0023 mM for 3',5'-cGMP
Variants: D106A (mutation does not influence h-prune phosphodiesterase activity)
Cloning: expression by using a baculovirus expression system
Names used: h-prune

Ahlstrom, M.; Pekkinen, M.; Huttunen, M.; Lamberg-Allardt, C. Cyclic nucleotide phosphodiesterases (PDEs) in human osteoblastic cells; the effect of PDE inhibition on cAMP accumulation (2005), Cell. Mol. Biol. Lett., 10, 305-319.
Organisms: Homo sapiens
Source tissue: no PDE3 activity is detected in SAOS-2 cells; osteoblast (cultured, PDE1); osteoblast (cultured, PDE3); SAOS-2 cell (PDE1)
Names used: PDE1; PDE3

Nilsson, R.; Ahmad, F.; Sward, K.; Andersson, U.; Weston, M.; Manganiello, V.; Degerman, E. Plasma membrane cyclic nucleotide phosphodiesterase 3B (PDE3B) is associated with caveolae in primary adipocytes (2006), Cell. Signal., 18, 1713-1721.
Organisms: Rattus norvegicus
Natural substrates and products: insulin-induced activation of the membrane bound PDE3B is a key step in insulin-mediated inhibition of lipolysis and is also involved in the regulation of insulin-mediated glucose uptake and lipogenesis in adipocytes
Localisation: caveola (PDE3B is associated with caveola in primary adipocytes); plasma membrane
Source tissue: adipocyte (primary)
Names used: cyclic nucleotide phosphodiesterase 3B; PDE3B

Kunz, S.; Oberholzer, M.; Seebeck, T. A FYVE-containing unusual cyclic nucleotide phosphodiesterase from Trypanosoma cruzi (2005), FEBS J., 272, 6412-6422.
Organisms: Trypanosoma cruzi
Substrates and products: 3',5'-cAMP + H2O -> 5'-AMP; 3',5'-cGMP + H2O -> 5'-GMP
Metals and ions: CaCl2 (entirely dependent on the presence of divalent cations, activity with 0.2 mM CaCl2 is 15.9% of maximal activity obtained with 2 mM MgCl2); Mg2+ (entirely dependent on the presence of divalent cations, maximal activity with 2 mM MgCl2); Mn2+ (entirely dependent on the presence of divalent cations, activity with 2 mM MnCl2 is 53.5% of maximal activity obtained with 2 mM MgCl2); Zn2+ (entirely dependent on the presence of divalent cations, activity with 0.03 mM ZnCl2 is 19.5% of maximal activity obtained with 2 mM MgCl2)
Inhibitors (-): 3-isobutyl-1-methyl-1H-purine-2,6(3H,7H)-dione (IC50: 0.068 mM); dipyridamole (IC50: 0.0069 mM); etazolate (IC50: 0.0007 mM); papaverine (IC50: 0.025 mM); trequinsin (IC50: 0.0039 mM)
IC50: 0.0007 mM for etazolate (IC50: 0.0007 mM); 0.0039 mM for trequinsin (IC50: 0.0039 mM); 0.0069 mM for dipyridamole (IC50: 0.0069 mM); 0.025 mM for papaverine (IC50: 0.025 mM); 0.068 mM for 3-isobutyl-1-methyl-1H-purine-2,6(3H,7H)-dione (IC50: 0.068 mM)
KM: 0.0316 mM for 3',5'-cAMP; 0.0782 mM for 3',5'-cGMP
Localisation: kinetoplast
Subunits: x * 103169, calculated from sequence
Molecular weight: 103169 Da (x * 103169, calculated from sequence)
pI: 5.9 (calculated from sequence)
Cloning: expression in Saccharomyces cerevisiae
Names used: dual-specificity PDE; TcrPDEC

Michikawa, H.; Sugiya, H.; Yoshigaki, T.; Fujita-Yoshigaki, J.; Furuyama, S. Phosphodiesterases 1 and 2 regulate cellular cGMP level in rabbit submandibular gland cells (2005), Int. J. Biochem. Cell Biol., 37, 876-886.
Organisms: Oryctolagus cuniculus
Natural substrates and products: 3',5'-cGMP + H2O -> 5'-GMP (PDE1 and PDE2 are the main PDEs that act to degrade cGMP in methacholine-stimulated cells)
Source tissue: submandibular gland
Names used: PDE1; PDE2; phosphodiesterase 1; phosphodiesterase 2

Bischoff, E. Potency, selectivity, and consequences of nonselectivity of PDE inhibition (2004), Int. J. Impot. Res., 16, S11-S14.
Organisms: Homo sapiens
Protein: PDE1; PDE11; PDE2
Substrates and products: 3',5'-cAMP + H2O -> 5'-AMP (activity with 3',5'-cGMP and 3',5'-cAMP is nearly identical, PDE11); 3',5'-cAMP + H2O -> 5'-AMP (activity with 3',5'-cGMP and 3',5'-cAMP is nearly identical, PDE2); 3',5'-cAMP + H2O -> 5'-AMP (activity with 3',5'-cGMP is higher than with 3',5'-cAMP); 3',5'-cGMP + H2O -> 5'-GMP (activity with 3',5'-cGMP and 3',5'-cAMP is nearly identical, PDE11); 3',5'-cGMP + H2O -> 5'-GMP (activity with 3',5'-cGMP and 3',5'-cAMP is nearly identical, PDE2); 3',5'-cGMP + H2O -> 5'-GMP (activity with 3',5'-cGMP is higher than with 3',5'-cAMP)
Inhibitors (-): IC50 for vardenafil, sildenafil and tadalafil is above 10000 nM, PDE2; sildenafil (IC50: 1725 nM, PDE11; IC50: 350 nM, PDE1); tadalafil (IC50: 67 nM, PDE11; IC50: above 10000 nM, PDE1); vardenafil (IC50: 121 nM, PDE1; IC50: 308 nM, PDE11)
IC50: 0.000067 mM for tadalafil (IC50: 67 nM, PDE11); 0.000121 mM for vardenafil (IC50: 121 nM, PDE1); 0.000308 mM for vardenafil (IC50: 308 nM, PDE11); 0.00035 mM for sildenafil (IC50: 350 nM, PDE1); 0.001725 mM for sildenafil (IC50: 1725 nM, PDE11); 0.01 mM (IC50 for vardenafil, sildenafil and tadalafil is above 10000 nM, PDE2); 0.01 mM for tadalafil (IC50: above 10000 nM, PDE1)
Source tissue: adrenal cortex (PDE2); brain (PDE1); brain (PDE2); corpus cavernosum (PDE2); heart (PDE1); heart (PDE2); kidney (PDE11); liver (PDE11); pituitary gland (PDE11); prostate gland (PDE11); skeletal muscle (PDE11); testis (PDE11); vascular smooth muscle (PDE1)
Names used: PDE1; PDE11; PDE2

Loughney, K.; Taylor, J.; Florio, V.A. 3',5'-cyclic nucleotide phosphodiesterase 11A: localization in human tissues (2005), Int. J. Impot. Res., 17, 320-325.
Organisms: Homo sapiens
Inhibitors (-): tadalafil (partially inhibits PDE11)
Source tissue: heart (PDE11A4, weak antibody staining of neuronal cells within parasympathetic ganglia in the heart); liver (PDE11A4); no PDE11A protein is detected in blood vessels, cardiac myocytes, skeletal muscle, testis or penis; pituitary gland (PDE11A4); prostate gland (PDE11A4, strong antibody staining in the glandular epithelium)
Names used: 3',5'-cyclic nucleotide phosphodiesterase 11A; PDE11A (4 splice variants PDE11A1 -PDE11A4)

Pomara, G.; Morelli, G. Inhibition of phosphodiesterase 11 (PDE11) impact on sperm quality (2005), Int. J. Impot. Res., 17, 385-386.
Organisms: Homo sapiens
Inhibitors (-): tadalafil (PDE11 inhibition has impacts on sperm quality. Reasonable caution should by suggested in patients taking the prescribed dosages of tadalafil, a PDE5 inhibitor which could crossreact with human PDE11A splicing variants)
Source tissue: brain (PDE11A2); lung (PDE11A2); prostate gland (PDE11A2); prostate gland (PDE11A4); skeletal muscle (PDE11A1 is predominantly present in); skeletal muscle (PDE11A2); spleen (PDE11A2); testis (PDE11A2); testis (PDE11A3)
Application: medicine (PDE11 inhibition has impacts on sperm quality. Reasonable caution is indicated for patients taking the prescribed dosages of tadalafil, a PDE5 inhibitor which could crossreact with human PDE11A splicing variants); medicine (PDE11 inhibition has impacts on sperm quality. Reasonable caution should by suggested in patients taking the prescribed dosages of tadalafil, a PDE5 inhibitor which could crossreact with human PDE11A splicing variants)
Names used: PDE11A1; PDE11A2; PDE11A3; PDE11A4; phosphodiesterase 11

Weeks, J.L.; Zoraghi, R.; Beasley, A.; Sekhar, K.R.; Francis, S.H.; Corbin, J.D. High biochemical selectivity of tadalafil, sildenafil and vardenafil for human phosphodiesterase 5A1 (PDE5) over PDE11A4 suggests the absence of PDE11A4 cross-reaction in patients (2005), Int. J. Impot. Res., 17, 5-9.
Organisms: Homo sapiens
Substrates and products: 3',5'-cAMP + H2O -> 5'-AMP (maximal velocity for cAMP is 4fold to 10fold higher than for cGMP, PDE11A4); 3',5'-cGMP + H2O -> 5'-GMP (maximal velocity for cAMP is 4fold to 10fold higher than for cGMP, PDE11A4)
Inhibitors (-): cAMP (IC50: 1200 nM, PDE11A4); cGMP (IC50: 560 nM, PDE11A4); dipyridamole (IC50: 840 nM, PDE11A4); sildenafil (IC50: 3800 nM, 1000fold selectivity for PDE5A1 compared to PDE11A4. This drug (PDE5 inhibitor in treatment of erectile dysfunction) is very unlikely to crossreact with PDE11A4 in patients taking the prescribed dosage of this medication); tadalafil (IC50: 73 nM, 40fold selectivity for PDE5A1 compared to PDE11A4. This drug (PDE5 inhibitor in treatment of erectile dysfunction) is very unlikely to crossreact with PDE11A4 in patients taking the prescribed dosage of this medication); vardenafil (IC50: 840 nM, 9300fold selectivity for PDE5A1 compared to PDE11A4. This drug (PDE5 inhibitor in treatment of erectile dysfunction) is very unlikely to crossreact with PDE11A4 in patients taking the prescribed dosage of this medication)
IC50: 0.000073 mM for tadalafil (IC50: 73 nM, 40fold selectivity for PDE5A1 compared to PDE11A4. This drug (PDE5 inhibitor in treatment of erectile dysfunction) is very unlikely to crossreact with PDE11A4 in patients taking the prescribed dosage of this medication); 0.00056 mM for cGMP (IC50: 560 nM, PDE11A4); 0.00084 mM for vardenafil (IC50: 840 nM, 9300fold selectivity for PDE5A1 compared to PDE11A4. This drug (PDE5 inhibitor in treatment of erectile dysfunction) is very unlikely to crossreact with PDE11A4 in patients taking the prescribed dosage of this medication); 0.00084 mM for dipyridamole (IC50: 840 nM, PDE11A4); 0.0012 mM for cAMP (IC50: 1200 nM, PDE11A4); 0.0038 mM for sildenafil (IC50: 3800 nM, 1000fold selectivity for PDE5A1 compared to PDE11A4. This drug (PDE5 inhibitor in treatment of erectile dysfunction) is very unlikely to crossreact with PDE11A4 in patients taking the prescribed dosage of this medication)
KM: 0.00097 mM for 3',5'-cGMP (30°C, pH 7.5, PDE11A4); 0.0024 mM for 3',5'-cAMP (30°C, pH 7.5, PDE11A4)
Cloning: baculovirus expression system, PDE11A4
Names used: PDE11A4

Nikolaev, V.O.; Gambaryan, S.; Engelhardt, S.; Walter, U.; Lohse, M.J. Real-time monitoring of the PDE2 activity of live cells: hormone-stimulated cAMP hydrolysis is faster than hormone-stimulated cAMP synthesis (2005), J. Biol. Chem., 280, 1716-1719.
Organisms: Bos taurus
Natural substrates and products: real-time monitoring of PDE2 activity by a fluorescent cAMP sensor shows that activation of PDE2 results in a rapid decrease of intracellular cAMP from high micromolar to sub-micromolar range within a few seconds. High catalytic activity and fast action in regulating cAMP signaling in a physiological system
Source tissue: zona glomerulosa (real-time monitoring of PDE2 activity by a fluorescent cAMP sensor shows that activation of PDE2 results in a rapid decrease of intracellular cAMP from high micromolar to sub-micromolar range within a few seconds)
Names used: PDE2

Hambleton, R.; Krall, J.; Tikishvili, E.; Honeggar, M.; Ahmad, F.; Manganiello, V.C.; Movsesian, M.A. Isoforms of cyclic nucleotide phosphodiesterase PDE3 and their contribution to cAMP hydrolytic activity in subcellular fractions of human myocardium (2005), J. Biol. Chem., 280, 39168-39174.
Organisms: Homo sapiens
Natural substrates and products: 3',5'-cAMP + H2O -> 5'-AMP (inhibition of cAMP hydrolysis by cGMP is likely to contribute to cGMP-mediated signaling in myocardium)
Substrates and products: 3',5'-cAMP + H2O -> 5'-AMP
Inhibitors (-): 3',5'-cGMP; cilostazol
Ki: 0.00002 mM for 3',5'-cGMP (isoform PDE3A-118); 0.000028 mM for 3',5'-cGMP (isoform PDE3A-94); 0.00003 mM for 3',5'-cGMP (isoform PDE3A-136); 0.000039 mM for cilostazol (isoform PDE3A-118); 0.00005 mM for cilostazol (isoform PDE3A-136); 0.000056 mM for cilostazol (isoform PDE3A-94)
KM: 0.000079 mM for 3',5'-cAMP (isoform PDE3A-94); 0.000088 mM for 3',5'-cAMP (isoform PDE3A-136); 0.000093 mM for 3',5'-cAMP (isoform PDE3A-118)
kcat: 0.48 s-1 for 3',5'-cAMP (isoform PDE3A-136); 0.5 s-1 for 3',5'-cAMP (isoform PDE3A-118); 0.52 s-1 for 3',5'-cAMP (isoform PDE3A-94)
Source tissue: myocardium
Names used: cyclic nucleotide phosphodiesterase PDE3; PDE3

D'Andrea, M.R.; Qiu, Y.; Haynes-Johnson, D.; Bhattacharjee, S.; Kraft, P.; Lundeen, S. Expression of PDE11A in normal and malignant human tissues (2005), J. Histochem. Cytochem., 53, 895-903.
Organisms: Homo sapiens
Natural substrates and products: the enzyme might be involved in multiple physiological processes in various organs via its ability to modulate intracellular cAMP and cGMP levels
Inhibitors (-): 3-isobutyl-1-methyl-1H-purine-2,6(3H,7H)-dione (IC50: 0.02654 mM, PDE4A4); dipyridamole (IC50: 0.00034 mM, PDE4A4); sildenafil (IC50: 0.00315 mM, PDE4A4); zaprinast (IC50: 0.00816 mM, PDE4A4)
IC50: 0.00034 mM for dipyridamole (IC50: 0.00034 mM, PDE4A4); 0.00315 mM for sildenafil (IC50: 0.00315 mM, PDE4A4); 0.00816 mM for zaprinast (IC50: 0.00816 mM, PDE4A4); 0.02654 mM for 3-isobutyl-1-methyl-1H-purine-2,6(3H,7H)-dione (IC50: 0.02654 mM, PDE4A4)
Source tissue: adrenal gland (epithelial and endothelial cells); colon (epithelial cells and macrophages); epidermis; kidney (tubule epithelial cells); prostate gland (epithelial, endothelial and smooth muscle cells); testis (Leydig cells and spermatogenic cells)
Names used: PDE11A

Keravis, T.; Thaseldar-Roumie, R.; Lugnier, C. Assessment of phosphodiesterase isozyme contribution in cell and tissue extracts (2005), Methods Mol. Biol., 307, 63-74.
Organisms: Rattus norvegicus
Source tissue: aorta (PDE1); aorta (PDE10); aorta (PDE11); aorta (PDE2); aorta (PDE3)
Application: molecular biology (convenient and sensitive radioenzymatic assay for characterization and determining the contribution if the various PDE families in cell and tissue, PDE11); molecular biology (convenient and sensitive radioenzymatic assay for characterization and determining the contribution of the various PDE families in cell and tissue, PDE1); molecular biology (convenient and sensitive radioenzymatic assay for characterization and determining the contribution of the various PDE families in cell and tissue, PDE10); molecular biology (convenient and sensitive radioenzymatic assay for characterization and determining the contribution of the various PDE families in cell and tissue, PDE2); molecular biology (convenient and sensitive radioenzymatic assay for characterization and determining the contribution of the various PDE families in cell and tissue, PDE3)
Names used: PDE1; PDE10; PDE11; PDE2; PDE3

Yan, C. Determination of Ca2+/calmodulin-stimulated phosphodiesterase activity in intact cells (2005), Methods Mol. Biol., 307, 85-92.
Organisms: Rattus norvegicus
Substrates and products: 3',5'-cGMP + H2O -> 5'-GMP (the technique can be used to measure Ca2+/CaM-stimulated PDE activity in cultured cells or tissues)
Specific activity: description of a technique used to estimate the extent of PDE1 activation in vivo by measuring in vitro the PDE activity
Source tissue: aortic vascular smooth muscle cell
Application: molecular biology (description of a technique used to estimate the extent of PDE1 activation in vivo by measuring in vitro the PDE activity. The technique can be used to measure Ca2+/CaM-stimulated PDE activity in cultured cells or tissues)
Names used: Ca2+/calmodulin-stimulated phosphodiesterase; PDE1

Sharma, R.K. Assay and purification of calmodulin-dependent cyclic nucleotide phosphodiesterase and isozyme separation (2006), Methods Mol. Biol., 312, 325-342.
Organisms: Bos taurus
Substrates and products: 3',5'-cAMP + H2O -> 5'-AMP; 3',5'-cGMP + H2O -> 5'-GMP
Specific activity: assay procedure of calmodulin-dependent cyclic nucleotide phosphodiesterase; 0.36 µmol/min/mg
Source tissue: brain
Application: molecular biology (assay procedure of calmodulin-dependent cyclic nucleotide phosphodiesterase)
Names used: calmodulin-dependent cyclic nucleotide phosphodiesterase; CaMPDE

Bender, A.T.; Beavo, J.A. Specific localized expression of cGMP PDEs in Purkinje neurons and macrophages (2004), Neurochem. Int., 45, 853-857.
Organisms: Mus musculus
Natural substrates and products: PDE1 in Pukinje neurons may play a role in limiting the cGMP-mediated long-term depression response
Source tissue: Purkinje cell (PDE1 is expressed in only a subset of the Purkinje cells)
Names used: PDE1

Das, S.B.; Sharma, R.K. Potential role of calmodulin-dependent phosphodiesterase in human brain tumor (Review) (2005), Oncol. Rep., 14, 1059-1063.
Organisms: Homo sapiens
Source tissue: brain stem; brain tumor cell (activity is one-tenth compared to normal tissue); cerebellum; cerebral cortex (external layer of); cerebrum; diencephalon; globus pallidus; Purkinje cell; striatum; subiculum; substantia nigra
Subunits: dimer (2 * 60000)
Molecular weight: 60000 Da (2 * 60000); 124000 Da
Names used: PDE1

Oelke, M.; Hedlund, P.; Albrecht, K.; Ellinghaus, P.; Stief, C.G.; Jonas, U.; Andersson, K.E.; Uckert, S. Expression of cAMP and cGMP-phosphodiesterase isoenzymes 3, 4, and 5 in the human clitoris: immunohistochemical and molecular biology study (2006), Urology, 67, 1111-1116.
Organisms: Homo sapiens
Protein: isoforms PDE3, PDE1A
Source tissue: clitoris (predominant expression of isoform PDE1A); epidermis (expression of isoform PDE3 in clitoral epidermis)